folate interconversions

Organism: Saccharomyces cerevisiae S288C
Source: YeastPathways SGD 22.5

Steps:
1. a 7,8-dihydrofolate + NADPH + H+ => a tetrahydrofolate + NADP+ (EC 1.5.1.3; DIHYDROFOLATEREDUCT-RXN)
   enzyme: dihydrofolate reductase, encoded by DFR1 (YOR236W)
   follows step 8
2. glycine + a tetrahydrofolate + NAD+ => a 5,10-methylenetetrahydrofolate + ammonium + CO2 + NADH (EC 1.4.1.27; GCVMULTI-RXN)
   enzyme: glycine cleavage system, encoded by GCV3 (YAL044C) + GCV1 (YDR019C) + GCV2 (YMR189W) + LPD1 (YFL018C)
3. a 5,10-methylenetetrahydrofolate + NAD+ => a 5,10-methenyltetrahydrofolate + NADH (EC 1.5.1.15; 1.5.1.15-RXN)
   enzyme: NAD-dependent 5,10-methylenetetrahydrafolate dehydrogenase, encoded by MTD1 (YKR080W); evidence: PMID 8608153
   follows step 7
4. a 5,10-methylenetetrahydrofolate + NADP+ <=> a 5,10-methenyltetrahydrofolate + NADPH (EC 1.5.1.5; METHYLENETHFDEHYDROG-NADP-RXN)
   enzyme: methylenetetrahydrofolate dehydrogenase (NADP+), encoded by MIS1 (YBR084W), ADE3 (YGR204W)
   follows step 7
5. a 5,10-methenyltetrahydrofolate + H2O <=> an N10-formyltetrahydrofolate + H+ (EC 3.5.4.9; METHENYLTHFCYCLOHYDRO-RXN)
   enzyme: trifunctional formate-tetrahydrofolate ligase/methenyltetrahydrofolate cyclohydrolase/methylenetetrahydrofolate dehydrogenase, encoded by ADE3 (YGR204W)
   enzyme: methenyltetrahydrofolate cyclohydrolase, encoded by MIS1 (YBR084W)
   follows step 3
6. an N10-formyltetrahydrofolate + ADP + phosphate => a tetrahydrofolate + ATP + formate (EC 6.3.4.3; FORMATETHFLIG-RXN)
   enzyme: formate—tetrahydrofolate ligase, encoded by MIS1 (YBR084W), ADE3 (YGR204W)
   enzyme: formate—tetrahydrofolate ligase, encoded by ADE3 (YGR204W); evidence: PMID 1916088
7. L-serine + a tetrahydrofolate <=> glycine + a 5,10-methylenetetrahydrofolate + H2O (EC 2.1.2.1; GLYOHMETRANS-RXN)
   enzyme: glycine hydroxymethyltransferase, encoded by SHM1 (YBR263W); evidence: experimental, PMID 8132653
   enzyme: serine hydroxymethyltransferase, encoded by SHM2 (YLR058C); evidence: experimental, PMID 8132653
   follows step 1
8. a 5,10-methylenetetrahydrofolate + dUMP => dTMP + a 7,8-dihydrofolate (EC 2.1.1.45; THYMIDYLATESYN-RXN)
   enzyme: thymidylate synthase, encoded by CDC21 (YOR074C)
9. a 5,10-methylenetetrahydrofolate + H+ + NADH => a 5-methyltetrahydrofolate + NAD+ (EC 1.5.1.20; 1.5.1.20-RXN)
   no enzyme is linked to this step in the database
   follows step 7

Genes (13): DFR1, GCV3, GCV1, GCV2, LPD1, MTD1, MIS1, ADE3, SHM1, SHM2, CDC21, MET13, MET12

Identifier: PWY3O-697
Synonyms: folic acid interconversions; folate transformations
Pathway class: Folate Biosynthesis
Linked pathways: a 5-methyltetrahydrofolate -> methionine biosynthesis -> folate polyglutamylation; a 5,10-methylenetetrahydrofolate -> de novo biosynthesis of pyrimidine deoxyribonucleotides -> folate polyglutamylation; a 7,8-dihydrofolate -> superpathway of tetrahydrofolate biosynthesis and salvage -> folate polyglutamylation; a tetrahydrofolate -> folate polyglutamylation; an N10-formyltetrahydrofolate -> de novo biosynthesis of purine nucleotides -> folate polyglutamylation; 7,8-dihydrofolate monoglutamate -> superpathway of tetrahydrofolate biosynthesis and salvage -> folate polyglutamylation; 5-methyltetrahydropteroyl mono-L-glutamate -> folate polyglutamylation -> methionine biosynthesis; 5,10-methylenetetrahydropteroyl mono-L-glutamate -> folate polyglutamylation -> de novo biosynthesis of pyrimidine deoxyribonucleotides; tetrahydropteroyl mono-L-glutamate -> folate polyglutamylation; 10-formyl-tetrahydrofolate mono-L-glutamate -> folate polyglutamylation -> de novo biosynthesis of purine nucleotides
References: PMID 8852837, 10871621, 2836393, 1916088

Summary:
reference for curation: (1) Cherest, H., et al J Biol Chem (2000) 275:14056-14063. (2) [for FOL2] Mancini, R., et al. Biochem Biophys Res Commun (1999) 255:521-527. (3) [sequence similarity for EC:2.7.6.3] Sen-Gupta, M, et al. Yeast (1997) 13:849-860. (4) Bayly, A.M. and I.G. Macreadie. FEMS Microbiol Lett (2002) 213:189-192. (5) [for EC:2.5.1.15] Bayly, A.M., et al. FEMS Microbiol Lett (2001) 204:387-390. (6) [for ABZ1] Castelli, L.A., et al. FEMS Microbiol Lett (2001) 199:181-184.
